# GRB2-associated-binding protein 2 (GAB2, UniProt Q9UQC2)

Organism: Homo sapiens

## Function
Adapter protein which acts downstream of several membrane receptors including cytokine, antigen, hormone, cell matrix and growth factor receptors to regulate multiple signaling pathways. Regulates osteoclast differentiation mediating the TNFRSF11A/RANK signaling. In allergic response, it plays a role in mast cells activation and degranulation through PI-3-kinase regulation. Also involved in the regulation of cell proliferation and hematopoiesis.

## Reactions it takes part in
High affinity immunoglobulin epsilon receptor + Tyrosine-protein kinase SYK => GRB2-associated-binding protein 2 + 1-phosphatidylinositol 4,5-bisphosphate phosphodiesterase gamma-1 + Phosphatidylinositol 3-kinase + Lymphocyte cytosolic protein 2 + Guanine nucleotide exchange factor VAV3 + Linker for activation of T-cells family member 1
Tyrosine-protein kinase Fyn => GRB2-associated-binding protein 2
GRB2-associated-binding protein 2 => Phosphatidylinositol 3-kinase